MYO6: pathway-derived functional interactions
Reactome functional interaction network. Organism: Homo sapiens.

MYO6 acts on [activation] VCL.
MYO6 is acted on by [activation] CDH1, CTNNA1, CTNNB1, CTNND1.
MYO6 is acted on by [catalysis] CAMK2A, CAMK2B, CAMK2D, CAMK2G.
MYO6 is acted on by [expression control] TFAP2A.
MYO6 is functionally linked, without direction, to [same complex, shared input] AP2M1, DAB2.
MYO6 is functionally linked, without direction, to [shared input] AKAP5, CACNG2, CACNG3, CACNG4, CACNG8, DLG1, DLG4, EPB41L1, GRIA1, GRIA3, GRIA4, MDM2.